Glycyl-tRNA(Gly) (cpd12100) in ModelSEED biochemistry

formula C17H27NO17P2R3, charge -1, mass 309.0

KEGG C02412; BiGG glytrna

Formed in:
- ATP + Glycine + tRNA(Gly) <=> PPi + AMP + H+ + Glycyl-tRNA(Gly) (rxn06438, EC 6.1.1.14)
- ATP + tRNA(Gly) + L-glycine <=> PPi + AMP + Glycyl-tRNA(Gly) (rxn11122)
Consumed in:
- Undecaprenyl-diphospho-N-acetylmuramoyl-(N-acetylglucosamine)-L-alanyl-D-glutaminyl-L-lysyl-D-alanyl-D-alanine + 5 Glycyl-tRNA(Gly) <=> 5 H+ + Undecaprenyl-diphospho-N-acetylmuramoyl-(N-acetylglucosamine)-L- alanyl-D-glutaminyl-L-lysyl-(glycyl)5-D-alanyl-D-alanine + 5 tRNA(Gly) (rxn06836, EC 2.3.2.10)
- Undecaprenyl-diphospho-N-acetylmuramoyl-(N-acetylglucosamine)-L-alanyl-D-isoglutaminyl-L-lysyl-D-alanyl-D-alanine + 5 Glycyl-tRNA(Gly) <=> 5 H+ + Undecaprenyl-diphospho-N-acetylmuramoyl-(N-acetylglucosamine)-L- alanyl-D-isoglutaminyl-L-lysyl-(glycyl)5-D-alanyl-D-alanine + 5 tRNA(Gly) (rxn06837, EC 2.3.2.10)
- Undecaprenyl-diphospho-N-acetylmuramoyl-(N-acetylglucosamine)-L-alanyl-D-glutaminyl-meso-2,6-diaminopimeloyl-D-alanyl-D-alanine + 5 Glycyl-tRNA(Gly) <=> 5 H+ + Undecaprenyl-diphospho-N-acetylmuramoyl-(N-acetylglucosamine)-L- alanyl-D-glutaminyl-meso-2,6-diaminopimeloyl-(glycyl)5-D-alanyl-D- alanine + 5 tRNA(Gly) (rxn06838, EC 2.3.2.10)
- 4.2 ATP + 0.05 L-Lysyl-tRNA + 0.13 L-Alanyl-tRNA + 0.07 L-Leucyl-tRNA + 0.03 L-Arginyl-tRNA + 0.04 Gln-tRNA(Gln) + 0.2 Glycyl-tRNA(Gly) + 0.02 L-Methionyl-tRNA + 0.04 L-Seryl-tRNA(Ser) + 0.08 L-Valyl-tRNA(Val) + 0.04 L-Prolyl-tRNA(Pro) + 0.02 L-Tyrosyl-tRNA(Tyr) + 0.04 L-Aspartyl-tRNA(Asp) + 0.04 L-Glutamyl-tRNA-Glu + 0.01 L-Histidyl-tRNA(His) + 0.05 L-Threonyl-tRNA(Thr) + 0.02 L-Cysteinyl-tRNA(Cys) + 0.05 L-Isoleucyl-tRNA(Ile) + 0.04 Asn-tRNA(Asn) + 0.02 L-Phenylalanyl-tRNA(Phe) + 0.01 L-Tryptophanyl-tRNA(Trp) <=> 4.2 ADP + 4.2 Phosphate + 0.0988 Protein + 0.02 tRNA(Tyr) + 0.13 tRNA(Ala) + 0.03 tRNA(Arg) + 0.04 tRNA(Asn) + 0.04 tRNA(Asp) + 0.02 tRNA(Cys) + 0.04 tRNA(Gln) + 0.04 tRNA-Glu + 0.2 tRNA(Gly) + 0.01 tRNA(His) + 0.05 tRNA(Ile) + 0.07 tRNA(Leu) + 0.05 tRNA(Lys) + 0.02 tRNA(Met) + 0.02 tRNA(Phe) + 0.04 tRNA(Pro) + 0.04 tRNA(Ser) + 0.05 tRNA(Thr) + 0.01 tRNA(Trp) + 0.08 tRNA(Val) (rxn12192)
- 19974 H2O + 19944 GTP + 1083 L-Alanyl-tRNA + 777 L-Leucyl-tRNA + 449 L-Arginyl-tRNA + 524 Gln-tRNA(Gln) + 934 Glycyl-tRNA(Gly) + 257 L-Methionyl-tRNA + 598 L-Seryl-tRNA(Ser) + 596 L-Valyl-tRNA(Val) + 436 L-Prolyl-tRNA(Pro) + 253 L-Tyrosyl-tRNA(Tyr) + 660 L-Aspartyl-tRNA(Asp) + 612 L-Glutamyl-tRNA-Glu + 177 L-Histidyl-tRNA(His) + 566 L-Threonyl-tRNA(Thr) + 107 L-Cysteinyl-tRNA(Cys) + 506 L-Isoleucyl-tRNA(Ile) + 507 Asn-tRNA(Asn) + 330 L-Phenylalanyl-tRNA(Phe) + 125 L-Tryptophanyl-tRNA(Trp) + 505 L-Lysine-tRNA (Lys) <=> 19944 Phosphate + 19944 GDP + 28346 H+ + 253 tRNA(Tyr) + 1083 tRNA(Ala) + 449 tRNA(Arg) + 507 tRNA(Asn) + 660 tRNA(Asp) + 107 tRNA(Cys) + 524 tRNA(Gln) + 612 tRNA-Glu + 934 tRNA(Gly) + 177 tRNA(His) + 506 tRNA(Ile) + 777 tRNA(Leu) + 505 tRNA(Lys) + 257 tRNA(Met) + 330 tRNA(Phe) + 436 tRNA(Pro) + 598 tRNA(Ser) + 566 tRNA(Thr) + 125 tRNA(Trp) + 596 tRNA(Val) + protein for shewanella MR-1 (aerobic growth) (rxn13742)
- 2 Glycyl-tRNA(Gly) + Und-PP-MurNAc-(GlcNAc)-L-Ala-D-isoglutaminyl-L-Lys-(Gly)-D-Ala-D-Ala <=> 2 H+ + 2 tRNA(Gly) + Und-PP-MurNAc-(GlcNAc)-L-Ala-D-isoglutaminyl-L-Lys-(Gly)3-D-Ala-D-Ala (rxn14147, EC 2.3.2.17)
- 2 Glycyl-tRNA(Gly) + Und-PP-MurNAc-(GlcNAc)-L-Ala-D-isoglutaminyl-L-Lys-(Gly)3-D-Ala-D-Ala <=> 2 H+ + Undecaprenyl-diphospho-N-acetylmuramoyl-(N-acetylglucosamine)-L- alanyl-D-isoglutaminyl-L-lysyl-(glycyl)5-D-alanyl-D-alanine + 2 tRNA(Gly) (rxn14198, EC 2.3.2.18)
- Undecaprenyl-diphospho-N-acetylmuramoyl-(N-acetylglucosamine)-L-alanyl-D-isoglutaminyl-L-lysyl-D-alanyl-D-alanine + Glycyl-tRNA(Gly) <=> H+ + tRNA(Gly) + Und-PP-MurNAc-(GlcNAc)-L-Ala-D-isoglutaminyl-L-Lys-(Gly)-D-Ala-D-Ala (rxn14297, EC 2.3.2.16)
- Glycyl-tRNA(Gly) <=> tRNA(Gly) + Glycine_biomass (rxn31116)
- Glycyl-tRNA(Gly) <=> tRNA(Gly) + C00037_biomass (rxn31645)